Murein Recycling in Escherichia coli BW2952
Subsystem of iBWG_1329, a genome-scale metabolic model of Escherichia coli BW2952. It holds 36 reactions and 23 genes.

1. D-alanine-D-alanine dipeptidase (ALAALAD), EC 3.4.13.22
   D-Alanyl-D-alanine + H2O → 2 D-Alanine  (cytosol)
   Genes: BWG_RS07260

2. Murein L,D-endopeptidase (murein3px3p) (periplasm) (MLDEP1pp)
   H2O + Two disacharide linked murein units, tripeptide crosslinked tripeptide (A2pm->A2pm) (middle of chain) → Two linked disacharide tripeptide murein units (uncrosslinked, middle of chain)  (periplasm)

3. Murein lytic transglycosylase (murein3p3p) (periplasm) (MLTGY3pp)
   Two linked disacharide tripeptide murein units (uncrosslinked, middle of chain) → 2 N-Acetyl-D-glucosamine(anhydrous)N-Acetylmuramyl-tripeptide  (periplasm)
   Genes: emtA [BWG_RS05645] or BWG_RS14845 or BWG_RS12775 or BWG_RS22710 or BWG_RS14085 or BWG_RS13500

4. N-Acetyl-D-glucosamine(anhydrous)N-Acetylmuramyl-tripeptide amidase (periplasm) (AGM3PApp)
   N-Acetyl-D-glucosamine(anhydrous)N-Acetylmuramyl-tripeptide + H2O → L-alanine-D-glutamate-meso-2,6-diaminoheptanedioate + N-Acetyl-D-glucosamine(anhydrous)N-Acetylmuramic acid  (periplasm)
   Genes: BWG_RS12140 or amiC [BWG_RS14105] or BWG_RS21495

5. GlcNAc-anhMurNAc transport in via proton symport (periplasm) (AGMt2pp)
   N-Acetyl-D-glucosamine(anhydrous)N-Acetylmuramic acid [periplasm] + H+ [periplasm] → N-Acetyl-D-glucosamine(anhydrous)N-Acetylmuramic acid [cytosol] + H+ [cytosol]
   Genes: BWG_RS01770

6. N-Acetyl-D-glucosamine(anhydrous)N-Acetylmuramyl beta -1,4-N-acetylglucosaminidase (AGMH)
   N-Acetyl-D-glucosamine(anhydrous)N-Acetylmuramic acid + H2O → N-Acetyl-D-glucosamine + 1,6-anhydrous-N-Acetylmuramate  (cytosol)
   Genes: BWG_RS05300

7. N-acetylglucosamine kinase (ACGAMK), EC 2.7.1.59
   N-Acetyl-D-glucosamine + ATP → N-Acetyl-D-glucosamine 6-phosphate + ADP + H+  (cytosol)
   Genes: BWG_RS05360

8. 1,6-anhydrous-N-Acetylmuramate kinase (ANHMK)
   1,6-anhydrous-N-Acetylmuramate + ATP + H2O → N-acetylmuramate 6-phosphate + ADP + H+  (cytosol)
   Genes: BWG_RS08045

9. GlcNAc-anhMurNAc tripeptide transport in via proton symport (periplasm) (AGM3Pt2pp)
   N-Acetyl-D-glucosamine(anhydrous)N-Acetylmuramyl-tripeptide [periplasm] + H+ [periplasm] → N-Acetyl-D-glucosamine(anhydrous)N-Acetylmuramyl-tripeptide [cytosol] + H+ [cytosol]
   Genes: BWG_RS01770

10. N-Acetyl-D-glucosamine(anhydrous)N-Acetylmuramyl-tripeptide amidase (AGM3PA)
   N-Acetyl-D-glucosamine(anhydrous)N-Acetylmuramyl-tripeptide + H2O → L-alanine-D-glutamate-meso-2,6-diaminoheptanedioate + N-Acetyl-D-glucosamine(anhydrous)N-Acetylmuramic acid  (cytosol)
   Genes: BWG_RS00560

11. L-alanyl-gamma-D-glutamyl-meso-diaminopimelate hydrolase (LADGMDH)
   L-alanine-D-glutamate-meso-2,6-diaminoheptanedioate + H2O → Meso-2,6-Diaminoheptanedioate + L-alanine-D-glutamate  (cytosol)
   Genes: BWG_RS06395

12. L-alanyl-gamma-glutamate epimerase (ALAGLUE), EC 5.1.1.20
   L-alanine-D-glutamate ⇌ L-alanine-L-glutamate  (cytosol)
   Genes: BWG_RS06390

13. L-alanyl-gamma-L-glutamate peptidase (LALGP), EC 3.4.13.18
   L-alanine-L-glutamate + H2O → L-Alanine + L-Glutamate  (cytosol)
   Genes: BWG_RS01210

14. UDP-N-acetylmuramate:L-alanyl-gamma-D-glutamyl-meso-diaminopimelate ligase (UM3PL)
   L-alanine-D-glutamate-meso-2,6-diaminoheptanedioate + ATP + UDP-N-acetylmuramate → ADP + H+ + Phosphate + UDP-N-acetylmuramoyl-L-alanyl-D-gamma-glutamyl-meso-2,6-diaminopimelate  (cytosol)
   Genes: BWG_RS21815

15. N-Acetyl-D-glucosamine(anhydrous)N-Acetylmuramyl-tripeptide beta -1,4-N-acetylglucosaminidase (AGM3PH)
   N-Acetyl-D-glucosamine(anhydrous)N-Acetylmuramyl-tripeptide + H2O → N-Acetyl-D-glucosamine + 1,6-anhydrous-N-Acetylmuramyl-tripeptide  (cytosol)
   Genes: BWG_RS05300

16. Anhydrous-N-Acetylmuramyl-tripeptide amidase (AM3PA)
   1,6-anhydrous-N-Acetylmuramyl-tripeptide + H2O → L-alanine-D-glutamate-meso-2,6-diaminoheptanedioate + 1,6-anhydrous-N-Acetylmuramate  (cytosol)
   Genes: BWG_RS00560

17. Murein L,D-endopeptidase (murein5px3p) (periplasm) (MLDEP2pp)
   H2O + Two disacharide linked murein units, pentapeptide corsslinked tripeptide (A2pm->A2pm) (middle of chain) → Two linked disacharide pentapeptide and tripeptide murein units (uncrosslinked, middle of chain)  (periplasm)

18. Murein D,D-endopeptidase (murein3px4p) (periplasm) (MDDEP2pp)
   H2O + Two disacharide linked murein units, tripeptide crosslinked tetrapeptide (A2pm->D-ala) (middle of chain) → Two linked disacharide tetrapeptide and tripeptide murein units (uncrosslinked, middle of chain)  (periplasm)
   Genes: BWG_RS15950 or BWG_RS11590 or BWG_RS10600

19. Murein lytic transglycosylase (murein4p3p) (periplasm) (MLTGY2pp)
   Two linked disacharide tetrapeptide and tripeptide murein units (uncrosslinked, middle of chain) → N-Acetyl-D-glucosamine(anhydrous)N-Acetylmuramyl-tripeptide + N-Acetyl-D-glucosamine(anhydrous)N-Acetylmuramyl-tetrapeptide  (periplasm)
   Genes: emtA [BWG_RS05645] or BWG_RS12775 or BWG_RS14845 or BWG_RS22710 or BWG_RS14085 or BWG_RS13500

20. N-Acetyl-D-glucosamine(anhydrous)N-Acetylmuramyl-tetrapeptide L,D-carboxypeptidase (periplasmic) (AGM4PCPpp)
   N-Acetyl-D-glucosamine(anhydrous)N-Acetylmuramyl-tetrapeptide + H2O → D-Alanine + N-Acetyl-D-glucosamine(anhydrous)N-Acetylmuramyl-tripeptide  (periplasm)

21. N-Acetyl-D-glucosamine(anhydrous)N-Acetylmuramyl-tetrapeptide amidase (periplasm) (AGM4PApp)
   N-Acetyl-D-glucosamine(anhydrous)N-Acetylmuramyl-tetrapeptide + H2O → L-alanine-D-glutamate-meso-2,6-diaminoheptanedioate-D-alanine + N-Acetyl-D-glucosamine(anhydrous)N-Acetylmuramic acid  (periplasm)
   Genes: BWG_RS12140 or amiC [BWG_RS14105] or BWG_RS21495

22. Tetrapeptide L,D-carboxypeptidase (periplasm) (4PCPpp)
   L-alanine-D-glutamate-meso-2,6-diaminoheptanedioate-D-alanine + H2O → L-alanine-D-glutamate-meso-2,6-diaminoheptanedioate + D-Alanine  (periplasm)

23. GlcNAc-anhMurNAc tetrapeptide transport in via proton symport (periplasm) (AGM4Pt2pp)
   N-Acetyl-D-glucosamine(anhydrous)N-Acetylmuramyl-tetrapeptide [periplasm] + H+ [periplasm] → N-Acetyl-D-glucosamine(anhydrous)N-Acetylmuramyl-tetrapeptide [cytosol] + H+ [cytosol]
   Genes: BWG_RS01770

24. N-Acetyl-D-glucosamine(anhydrous)N-Acetylmuramyl-tetrapeptide L,D-carboxypeptidase (AGM4PCP)
   N-Acetyl-D-glucosamine(anhydrous)N-Acetylmuramyl-tetrapeptide + H2O → D-Alanine + N-Acetyl-D-glucosamine(anhydrous)N-Acetylmuramyl-tripeptide  (cytosol)
   Genes: BWG_RS05640

25. N-Acetyl-D-glucosamine(anhydrous)N-Acetylmuramyl-tetrapeptide amidase (AGM4PA)
   N-Acetyl-D-glucosamine(anhydrous)N-Acetylmuramyl-tetrapeptide + H2O → L-alanine-D-glutamate-meso-2,6-diaminoheptanedioate-D-alanine + N-Acetyl-D-glucosamine(anhydrous)N-Acetylmuramic acid  (cytosol)
   Genes: BWG_RS00560

26. Tetrapeptide L,D-carboxypeptidase (4PCP)
   L-alanine-D-glutamate-meso-2,6-diaminoheptanedioate-D-alanine + H2O → L-alanine-D-glutamate-meso-2,6-diaminoheptanedioate + D-Alanine  (cytosol)
   Genes: BWG_RS05640

27. UDP-N-acetylmuramate:L-alanyl-gamma-D-glutamyl-meso-diaminopimelate-D-alanine ligase (UM4PL)
   L-alanine-D-glutamate-meso-2,6-diaminoheptanedioate-D-alanine + ATP + UDP-N-acetylmuramate → ADP + H+ + Phosphate + UDP-N-acetylmuramoyl-L-alanyl-D-gamma-glutamyl-meso-2,6-diaminopimelate-D-alanine  (cytosol)
   Genes: BWG_RS21815

28. UDP-N-acetylmuramoyl-L-alanyl-D-gamma-glutamyl-meso-2,6-diaminopimelate-D-alanine L,D-carboxypeptidase (UM4PCP)
   H2O + UDP-N-acetylmuramoyl-L-alanyl-D-gamma-glutamyl-meso-2,6-diaminopimelate-D-alanine → D-Alanine + UDP-N-acetylmuramoyl-L-alanyl-D-gamma-glutamyl-meso-2,6-diaminopimelate  (cytosol)
   Genes: BWG_RS05640

29. N-Acetyl-D-glucosamine(anhydrous)N-Acetylmuramyl-tetrapeptide beta -1,4-N-acetylglucosaminidase (AGM4PH)
   N-Acetyl-D-glucosamine(anhydrous)N-Acetylmuramyl-tetrapeptide + H2O → N-Acetyl-D-glucosamine + 1,6-anhydrous-N-Acetylmuramyl-tetrapeptide  (cytosol)
   Genes: BWG_RS05300

30. Anhydrous-N-Acetylmuramyl-tetrapeptide L,D-carboxypeptidase (AM4PCP)
   1,6-anhydrous-N-Acetylmuramyl-tetrapeptide + H2O → D-Alanine + 1,6-anhydrous-N-Acetylmuramyl-tripeptide  (cytosol)
   Genes: BWG_RS05640

31. Anhydrous-N-Acetylmuramyl-tetrapeptide amidase (AM4PA)
   1,6-anhydrous-N-Acetylmuramyl-tetrapeptide + H2O → L-alanine-D-glutamate-meso-2,6-diaminoheptanedioate-D-alanine + 1,6-anhydrous-N-Acetylmuramate  (cytosol)
   Genes: BWG_RS00560

32. Murein D,D-endopeptidase (murein4px4px4p) (periplasm) (MDDEP4pp)
   H2O + Three disacharide linked murein units (tetrapeptide crosslinked tetrapeptide (A2pm->D-ala) & tetrapeptide corsslinked tetrapeptide (A2pm->D-ala)) (middle of chain) → Three disacharide linked murein units (tetrapeptide crosslinked tetrapeptide (A2pm->D-ala), one uncrosslinked tetrapaptide) (middle of chain)  (periplasm)
   Genes: BWG_RS15950 or BWG_RS11590 or BWG_RS10600

33. Murein lytic transglycosylase (murein4px4p4p) (periplasm) (MLTGY4pp)
   Three disacharide linked murein units (tetrapeptide crosslinked tetrapeptide (A2pm->D-ala), one uncrosslinked tetrapaptide) (middle of chain) → N-Acetyl-D-glucosamine(anhydrous)N-Acetylmuramyl-tetrapeptide + Two disacharide linked murein units, tetrapeptide corsslinked tetrapeptide (A2pm->D-ala) (middle of chain)  (periplasm)
   Genes: BWG_RS13500 or emtA [BWG_RS05645] or BWG_RS14845 or BWG_RS12775 or BWG_RS22710 or BWG_RS14085

34. Murein D,D-endopeptidase (murein4px4p) (periplasm) (MDDEP1pp)
   H2O + Two disacharide linked murein units, tetrapeptide corsslinked tetrapeptide (A2pm->D-ala) (middle of chain) → Two linked disacharide tetrapeptide murein units (uncrosslinked, middle of chain)  (periplasm)
   Genes: BWG_RS15950 or BWG_RS11590 or BWG_RS10600

35. Murein lytic transglycosylase (murein4p4p) (periplasm) (MLTGY1pp)
   Two linked disacharide tetrapeptide murein units (uncrosslinked, middle of chain) → 2 N-Acetyl-D-glucosamine(anhydrous)N-Acetylmuramyl-tetrapeptide  (periplasm)
   Genes: BWG_RS12775 or BWG_RS14845 or BWG_RS22710 or BWG_RS14085 or BWG_RS13500 or emtA [BWG_RS05645]

36. Murein D,D-endopeptidase (murein5px4p) (periplasm) (MDDEP3pp)
   H2O + Two disacharide linked murein units, pentapeptide crosslinked tetrapeptide (A2pm->D-ala) (middle of chain) → Two linked disacharide pentapeptide and tetrapeptide murein units (uncrosslinked, middle of chain)  (periplasm)
   Genes: BWG_RS15950 or BWG_RS11590 or BWG_RS10600

Genes: BWG_RS05640, BWG_RS05360, BWG_RS00560, BWG_RS12140, amiC, BWG_RS21495, BWG_RS05300, BWG_RS01770, BWG_RS07260, BWG_RS06390, BWG_RS08045, BWG_RS01210, BWG_RS06395, BWG_RS15950, BWG_RS11590, BWG_RS10600, BWG_RS12775, BWG_RS14845, BWG_RS22710, BWG_RS14085, BWG_RS13500, emtA, BWG_RS21815